Compound: Clematichinenoside B
KEGG compound C17805

Properties
Formula: C70H114O35
Exact mass: 1514.7141
Mol weight: 1515.63

Cross-references
PubChem: 163311827
